Cox IV*
Signalling relations curated in SPIKE. Organism: Homo sapiens.
Generated from the families file

Family with members: COX4I2, COX4I1
Upstream: E2F1 activates (+) Cox IV* by transcription regulation. Generated from Curie catalysis cre932 and reaction (re932) [Calzone 2008, PMID 18319725]